Relations of Homo sapiens MAPKAPK2 in INOH, through Pathway Commons
The pairs below are inferred automatically from reactions and complexes. Any citations are for those, not for the pair itself. Where INOH names a whole class, such as kinases, every member is listed, tested or not.

MAPKAPK2 controls phosphorylation of AKT1 [PMID 8978681, 9228007, 9445477, 9690513, 9722592, 10377409 and 1247 more]; AKT2 [PMID 15996891, 16303314]; AKT3 [PMID 15996891, 16303314].